An enzyme

[Reaction]
  4-fumarylacetoacetate + H2O = acetoacetate + fumarate

[Reactions in KEGG]
  Acetoacetate + Fumarate <=> 4-Fumarylacetoacetate + H2O (R01364)

[Substrates]
  4-fumarylacetoacetate; H2O

[Products]
  acetoacetate; fumarate

[Pathways]
  Tyrosine metabolism (map00350)
  Styrene degradation (map00643)
  Metabolic pathways (map01100)
  Microbial metabolism in diverse environments (map01120)

The enzyme described above: fumarylacetoacetase
EC 3.7.1.2
Class: Hydrolases > Acting on carbon-carbon bonds > In ketonic substances
Systematic name: 4-fumarylacetoacetate fumarylhydrolase
Also called: beta-diketonase; fumarylacetoacetate hydrolase

[Comment]
  Also acts on other 3,5- and 2,4-dioxo acids.

[Orthologs]
  fumarylacetoacetate (FAA) hydrolase (faaH, K16171)
  fumarylacetoacetase (FAH, fahA, K01555): human FAH; Arabidopsis AT1G12050

[History]
  EC 3.7.1.2 created 1961

[References]
  CONNORS WM and STOTZ E. The purification and properties of a triacetic acid-hydrolyzing enzyme. J Biol Chem 178:881-90 (1949) PMID:18117010
  EDWARDS SW and KNOX WE. Homogentisate metabolism:  the isomerization of maleylacetoacetate by an enzyme which requires glutathione. J Biol Chem 220:79-91 (1956) PMID:13319328
  MEISTER A and GREENSTEIN JP. Enzymatic hydrolysis of 2,4-diketo acids. J Biol Chem 175:573-88 (1948) PMID:18880754
